Organism: Homo sapiens

Regulation collected from pathway and interaction resources:
- Binding partners, no direction known: CCNK [HPRD, SPIKE; PMID 16189514, 16713569]; DGCR6L [HPRD, SPIKE; PMID 16189514]; FXR2 [HPRD, SPIKE; PMID 16189514, 16713569]; [this gene product] [BioGRID, HPRD, HuRI, InnateDB, IntAct, Lit-BM-17; PMID 19968958, 16189514, 19447967, 25416956, 32296183]

Intercellular roles and location: intracellular, transmembrane, transmembrane predicted

Target: KCNRG
Identifier: Q8N5I3
Protein name: Potassium channel regulatory protein